A KEGG ortholog group

[Reactions catalysed]
2-Methyl-3-n-amyl-dihydropyrrole + FAD <=> 2-Methyl-3-n-amyl-pyrrole + FADH2 (R11661)

[Pathways]
Prodigiosin biosynthesis (map00333)
Metabolic pathways (map01100)
Biosynthesis of secondary metabolites (map01110)

[Modules]
Prodigiosin biosynthesis, L-proline => prodigiosin (M00837)

Name of this ortholog: 2-methyl-3-n-amyl-dihydropyrrolel dehydrogenase
KEGG ortholog K21779
Symbol: pigB

[Cross-references]
COG: COG1232

[References]
Williamson NR et al. Biosynthesis of the red antibiotic, prodigiosin, in Serratia: identification of a novel 2-methyl-3-n-amyl-pyrrole (MAP) assembly pathway, definition of the terminal condensing enzyme, and implications for undecylprodigiosin biosynthesis in Streptomyces. Mol Microbiol 56:971-89 (2005) doi:10.1111/j.1365-2958.2005.04602.x
Harris AK et al. The Serratia gene cluster encoding biosynthesis of the red antibiotic, prodigiosin, shows species- and strain-dependent genome context variation. Microbiology 150:3547-60 (2004) doi:10.1099/mic.0.27222-0
